A compound

[Properties]
Formula: C17H17N3O3
Exact mass: 311.1270
Mol weight: 311.33

[Classification]
Pesticides > Pesticides > Herbicides > Imidazolinone herbicides

Name of this compound: Imazaquin
KEGG compound C05076

[Cross-references]
CAS: 81335-37-7
PubChem: 7524
ChEBI: 5869
NIKKAJI: J364.773K
